Phenylalanine, tyrosine and tryptophan biosynthesis in Cereibacter sphaeroides
Subsystem of Imam2011_RhodobacterSphaeroides_MetabolicNetwork (BioModels MODEL1106220000), a genome-scale metabolic model of Cereibacter sphaeroides. It holds 22 reactions and 23 genes.

reaction | equation | compartment | EC | gene rule | PMID
RXN0592: metal-dependent amidase/aminoacylase/carboxypeptidase | Hippurate + H2O <=> Benzoate + Glycine | cytosol | - | RSP_2910 | -
RXN0593: 3-deoxy-D-arabinoheptulosonate-7-phosphate synthase | Phosphoenolpyruvate + D-Erythrose4-phosphate + H2O => 2-Dehydro-3-deoxy-D-arabino-heptonate7-phosphate + Orthophosphate | cytosol | - | RSP_2921 | -
RXN0594: 3-dehydroquinate synthase | 2-Dehydro-3-deoxy-D-arabino-heptonate7-phosphate => 3-Dehydroquinate + Orthophosphate | cytosol | - | RSP_2818 | -
RXN0595: 3-dehydroquinate dehydratase | 3-Dehydroquinate <=> 3-Dehydroshikimate + H2O | cytosol | - | RSP_3376 | -
RXN0596: shikimate 5-dehydrogenase | Shikimate + NADP <=> 3-Dehydroshikimate + NADPH + H | cytosol | - | RSP_1234 | -
RXN0597: shikimate kinase | ATP + Shikimate <=> ADP + Shikimate3-phosphate + H | cytosol | - | RSP_2817 | -
RXN0598: 3-phosphoshikimate 1-carboxyvinyltransferase | Phosphoenolpyruvate + Shikimate3-phosphate <=> Orthophosphate + 5-O-(1-Carboxyvinyl)-3-phosphoshikimate | cytosol | - | RSP_3592 | -
RXN0599: chorismate synthase | 5-O-(1-Carboxyvinyl)-3-phosphoshikimate => Chorismate + Orthophosphate | cytosol | - | RSP_1389 | -
RXN0590: chorismate mutase | Chorismate <=> Prephenate | cytosol | - | RSP_0662 or RSP_1049 | -
RXN0512: cyclohexadienyl dehydrogenase | Prephenate + NAD => 3-(4-Hydroxyphenyl)pyruvate + CO2 + NADH | cytosol | - | RSP_6215 | -
RXN0608: prephenate dehydratase | Prephenate + H => Phenylpyruvate + H2O + CO2 | cytosol | - | RSP_0706 | -
RXN0609: aromatic amino acid aminotransferase | Oxaloacetate + L-Arogenate <=> L-Aspartate + Prephenate | cytosol | - | RSP_0886 | -
RXN0600: anthranilate synthase component I | Chorismate + L-Glutamine => Anthranilate + Pyruvate + L-Glutamate + H | cytosol | - | (RSP_2004 and RSP_2002) or (RSP_2004 and RSP_0244) | -
RXN0601: anthranilate phosphoribosyltransferase | N-(5-Phospho-D-ribosyl)anthranilate + Diphosphate <=> Anthranilate + 5-Phospho-alpha-D-ribose1-diphosphate | cytosol | - | RSP_2001 | -
RXN0602: N-(5-phosphoribosyl)anthranilate isomerase | N-(5-Phospho-D-ribosyl)anthranilate <=> 1-(2-Carboxyphenylamino)-1-deoxy-D-ribulose5-phosphate | cytosol | - | RSP_3587 | -
RXN0603: indole-3-glycerol-phosphate synthase | 1-(2-Carboxyphenylamino)-1-deoxy-D-ribulose5-phosphate + H => Indoleglycerolphosphate + CO2 + H2O | cytosol | - | RSP_6214 | -
RXN0605: tryptophan synthase | L-Serine + Indoleglycerolphosphate <=> L-Tryptophan + H2O + D-Glyceraldehyde3-phosphate | cytosol | - | (RSP_0831 and RSP_1513) or (RSP_0831 and RSP_3585) | -
RXN0606: tryptophan synthase | Indoleglycerolphosphate <=> Indole + D-Glyceraldehyde3-phosphate | cytosol | - | (RSP_0831 and RSP_1513) or (RSP_0831 and RSP_3585) | -
RXN0604: tryptophan synthase | L-Serine + Indole => L-Tryptophan + H2O | cytosol | - | (RSP_0831 and RSP_1513) or (RSP_0831 and RSP_3585) | -
RXN0607: prephenate dehydratase | L-Arogenate + H => L-Phenylalanine + H2O + CO2 | cytosol | - | RSP_0706 | -
RXN1078: cyclohexadienyl dehydrogenase | L-Arogenate + NAD => L-Tyrosine + CO2 + NADH | cytosol | - | RSP_6215 | -
RXN0495: L-tyrosine ammonia-lyase | L-Tyrosine => 4-Coumarate + NH3 | cytosol | - | RSP_3574 | -